Reaction: (R)-Hydroxyoctanoyl-CoA (MNXM4930) + ACP (MNXM740696) = (3R)-3-Hydroxyoctanoyl-[acyl-carrier protein] (MNXM725897) + CoA (MNXM727276)
Not balanced or not checked.

The same reaction in each source database:
- ModelSEED: CoA + (R)-3-Hydroxyoctanoyl-[acyl-carrier protein] = ACP + (R)-Hydroxyoctanoyl-CoA

Names: 3-Hydroxyacyl ACP:CoA Transacylase; 3HAACOAT80

Source identifiers: ModelSEED rxn12758
MetaNetX MNXR152616
